A compound

Properties
* Formula: C27H44O4
* Exact mass: 432.3240
* Mol weight: 432.63

Classification
* Compounds with biological roles > Steroids > 27-Carbon atoms > Spirostan derivatives
* Lipids > ST  Sterol lipids > ST01 Sterols > ST0108 Spirostanols and derivatives
* Phytochemical compounds > Terpenoids > Steroids > Spirostan

Name of this compound: Gitogenin
KEGG compound C08899
Also called: (2alpha,3beta,5alpha,25R)-Spirostan-2,3-diol

Cross-references
* CAS: 511-96-6
* PubChem: 11092
* LIPIDMAPS: LMST01080010
* KNApSAcK: C00003577
* NIKKAJI: J6.270G
